FZF1 (SGD:S000003223)
GO-CAM causal activity model. Organism: Saccharomyces cerevisiae S288C.

Annotated activities:
- FZF1 has DNA-binding transcription activator activity, RNA polymerase II-specific [PMID 10234785]
- FZF1 has RNA polymerase II cis-regulatory region sequence-specific DNA binding [PMID 10234785]
- FZF1 acts in positive regulation of transcription by RNA polymerase II [PMID 10870099]
- FZF1 has sequence-specific DNA binding [PMID 19111667]
- FZF1 has zinc ion binding [PMID 30358795]
Other statements:
- FZF1 (located in nucleus) [PMID 10234785]